alanine--glyoxylate transaminase
Rhea reaction RHEA:77355

Enzyme classification: EC 2.6.1.44, alanine--glyoxylate transaminase
Equation: 2-oxobutanoate + L-alanine = (2S)-2-aminobutanoate + pyruvate
Participants:
- 2-oxobutanoate: CHEBI:16763; formula C4H5O3, charge -1; SMILES CCC(=O)C(=O)[O-]
- L-alanine [L-alanine zwitterion]: CHEBI:57972; formula C3H7NO2, charge 0; SMILES C[C@H]([NH3+])C(=O)[O-]
- (2S)-2-aminobutanoate [L-α-aminobutyrate zwitterion]: CHEBI:74359; formula C4H9NO2, charge 0; SMILES CC[C@H]([NH3+])C(=O)[O-]
- pyruvate: CHEBI:15361; formula C3H3O3, charge -1; SMILES CC(=O)C(=O)[O-]
Reaction SMILES (left to right): CCC(=O)C(=O)[O-].C[C@H]([NH3+])C(=O)[O-]>>CC[C@H]([NH3+])C(=O)[O-].CC(=O)C(=O)[O-]
Status: approved, chemically balanced.
Gene Ontology function: GO:0047635 L-alanine:oxo-acid transaminase activity
Cross-references: KEGG R10992
Specific form of: a 2-oxocarboxylate + L-alanine = an L-alpha-amino acid + pyruvate (RHEA:19953)

Enzymes curated in Swiss-Prot (7 proteins, 7 organisms):
- Aedes aegypti (Yellowfever mosquito) (Culex aegypti): HKT, 3-hydroxykynurenine transaminase (Q0IG34; experimental; PMID:12220660)
- Drosophila melanogaster (Fruit fly): Agxt, Alanine--glyoxylate aminotransferase (Q9W3Z3; experimental; PMID:12220660)
- Rattus norvegicus (Rat): Agxt2, Alanine--glyoxylate aminotransferase 2, mitochondrial (Q64565; experimental; PMID:2123486)
- Bos taurus (Bovine): AGXT2, Alanine--glyoxylate aminotransferase 2, mitochondrial (Q17QF0; by similarity)
- Homo sapiens (Human): AGXT2, Alanine--glyoxylate aminotransferase 2, mitochondrial (Q9BYV1; by similarity)
- Mus musculus (Mouse): Agxt2, Alanine--glyoxylate aminotransferase 2, mitochondrial (Q3UEG6; by similarity)
- Pongo abelii (Sumatran orangutan) (Pongo pygmaeus abelii): AGXT2, Alanine--glyoxylate aminotransferase 2, mitochondrial (Q5RFA3; by similarity)

Literature: PMID:12220660, PMID:2123486
